MNXR168195: 23S rRNA (adenine(2503)-C(8))-methyltransferase

Reaction: 2 oxidized [2Fe-2S]-[ferredoxin] (MNXM1089881) + 8-methyladenosine(2503) in 23S rRNA (MNXM1089935) + S-adenosyl-L-homocysteine (MNXM1102167) + 5'-deoxyadenosine (MNXM1103313) + L-methionine (MNXM738804) = 2 reduced [2Fe-2S]-[ferredoxin] (MNXM1089882) + adenosine(2503) in 23S rRNA (MNXM1089934) + 2 S-adenosyl-L-methionine (MNXM1363767)
Not balanced or not checked.
EC numbers: 2.1.1.224 (23S rRNA (adenine(2503)-C(8))-methyltransferase)

The same reaction in each source database:
- Rhea 42632: adenosine(2503) in 23S rRNA + 2 reduced [2Fe-2S]-[ferredoxin] + 2 S-adenosyl-L-methionine = 8-methyladenosine(2503) in 23S rRNA + 5'-deoxyadenosine + L-methionine + 2 oxidized [2Fe-2S]-[ferredoxin] + S-adenosyl-L-homocysteine
